A lipid-related gene of Drosophila melanogaster (LIPID MAPS Proteome Database).

GO function: diacylglycerol kinase activity (IEA); NAD+ kinase activity (IEA)
GO process: ceramide metabolic process (IMP); pole cell migration (IGI); protein kinase C-activating G-protein coupled receptor signaling pathway (IEA)
Domains: ATP-NAD kinase-like domain; Diacylglycerol kinase, catalytic domain

Together, these records describe Mulk, Multi-substrate lipid kinase (Drosophila melanogaster).